Reaction: L-Lathyrine + CO2 + H2O = H(+) + 2-amino-4-carboxypyrimidine + L-serine
Mass and charge balanced.
Compounds:
- L-Lathyrine (MNXM12090; chebi:6259), C7H10N4O2, charge 0, SMILES NC1=NC=CC(C[C@H](N)C(=O)O)=N1
- CO2 (MNXM13; chebi:16526), CO2, charge 0, SMILES O=C=O
- H2O (WATER; mnx:WATER), H2O, charge 0, SMILES [H]O[H]
- H(+) (MNXM1; mnx:PROTON), H, charge 1, SMILES [H+]
- 2-amino-4-carboxypyrimidine (MNXM6692; metacycM:2-AMINO-4-CARBOXYPYRIMIDINE), C5H4N3O2, charge -1, SMILES NC1=NC=CC(C(=O)[O-])=N1
- L-serine (MNXM737787; chebi:33384), C3H7NO3, charge 0, SMILES [NH3+][C@@H](CO)C(=O)[O-]

The same reaction in each source database:
- MetaCyc: H+ + 2-amino-4-carboxypyrimidine + L-serine => lathyrine + CO2 + H2O
- ModelSEED: L-Serine + H+ + 2-amino-4-carboxypyrimidine = H2O + CO2 + Lathyrine

Names: RXN-7.c

Source identifiers: MetaCyc RXN-7, ModelSEED rxn24217
MetaNetX MNXR140788
